Polycomb repressive complex 1, RING1-PCGF4-CBX2-PHC1 variant
Organism: Homo sapiens
Complex Portal accession: CPX-7501
Also called: RING1A-BMI1-CBX2-PHC1 complex; Canonical PRC1 complex; cPRC1.4 complex

E3 ubiquitin-protein ligase that acts as a transcriptional repressor by mediating the monoubiquitination of Lys-119 of histone H2A, compacting chromatin, stalling RNA polymerase II and transcriptionally silencing genes critical for development. CBX2 stably binds to mitotic chromosomes, recruiting the canonical PRC1 components and this may be involved in chromosomal segregation and instability. CBX2 may recognize H3K27me3 in the chromatin but this may not be the main driver of its interaction with chromatin.

Properties: The RING1 and PCGF component associate through extensive contacts between partially hydrophilic surfaces of their RING fingers, forming a heterodimeric RING ubiquitin ligase. The Ub-like motif in RING1 binds the CBX protein. Ub-like motifs of PCGF2/4 proteins bind PHC family members. PRC1 aggregates may form in a cooperativity-driven, hierarchical manner, for example through heterodimerization of RING1-RING2. MBT domain (IPR004092) proteins are often found associated with these complexes.

Gene Ontology: PRC1 complex (GO:0035102); histone ubiquitin ligase activity (H2A-K119 specific) (GO:0140862); negative regulation of DNA-templated transcription (GO:0045892); chromatin (GO:0000785); heterochromatin formation (GO:0031507)

Components:
- BMI1 (Polycomb complex protein BMI-1, UniProt P35226)
- PHC1 (Polyhomeotic-like protein 1, UniProt P78364)
- RING1 (E3 ubiquitin-protein ligase RING1, UniProt Q06587)
- CBX2 (Chromobox protein homolog 2, UniProt Q14781)

EC: 2.3.2.27
Evidence: biological system reconstruction evidence based on inference from background scientific knowledge used in manual assertion (ECO:0005547)
References: PMID 28087428, PMID 34009336, PMID 34680880, PMID 22325352